DUMP biosynthesis in Paramecium bursaria Chlorella virus 1 (PBCV-1)

Class: Pyrimidine metabolism

Sub-pathway: dUMP from dCTP (dUTP route)
Step 2 of 2: Deoxyuridine 5'-triphosphate nucleotidohydrolase, gene A551L, UniProt O41033, EC 3.6.1.23
  dUTP + H2O = dUMP + diphosphate + H(+) [RHEA:10248]
  Cofactors: Mg(2+)
